Curated chemical-gene interactions, Comparative Toxicogenomics Database
Organism: organism not stated

Effects on cell and tissue processes:
- the compound results in decreased tubulin complex assembly (PMID 25316768)

Compound: 6-(3-cyclopentyl-2-(4-(trifluoromethyl)-1H-imidazol-1-yl)propanamido)nicotinic acid (MeSH C571532)
